One subsystem of Human-GEM, a genome-scale metabolic model of Homo sapiens: 4012 reactions and 533 genes (part 22 of 22).

reaction | equation | compartment | EC | gene rule | PMID
Release of B12 by SIMPle Diffusion | cobamide-coenzyme [cytosol] => cobamide-coenzyme [extracellular] | several | - | - | -
Transport of Adenosylcobalamin into the Intestine | cobamide-coenzyme [extracellular] => cobamide-coenzyme [cytosol] | several | - | CUBN and CBLIF and AMN | 19832808
Transport of Glycylproline by the Apical Pept1 Amino Acid Transporters | H+ [extracellular] + Glycylproline [extracellular] => H+ [cytosol] + Glycylproline [cytosol] | several | - | SLC15A1 | 7858848, 14965252, 14977407, 10330047
Transport of Glycylproline | Glycylproline [cytosol] <=> Glycylproline [extracellular] | several | - | - | 24870542
Transport of Leucylleucine by the Apical Pept1 Amino Acid Transporters | H+ [extracellular] + Leucylleucine [extracellular] => H+ [cytosol] + Leucylleucine [cytosol] | several | - | SLC15A1 | 7858848, 14965252, 14977407, 10330047
Transport of Leucylleucine, Reversible | Leucylleucine [cytosol] <=> Leucylleucine [extracellular] | several | - | - | 24870542
Transport of Prolylglycine by the Apical Pept1 Amino Acid Transporters | H+ [extracellular] + L-Prolinylglycine [extracellular] => H+ [cytosol] + L-Prolinylglycine [cytosol] | several | - | SLC15A1 | 7858848, 14965252, 14977407, 10330047
Transport of Prolylglycine | L-Prolinylglycine [cytosol] <=> L-Prolinylglycine [extracellular] | several | - | - | 24870542
transport of calcitriol (cytosol to nucleus) | calcitriol [cytosol] <=> calcitriol [nucleus] | several | - | - | 16374421
Vitamin Transport by ABCa4 | ATP [cytosol] + H2O [cytosol] + retinal [extracellular] => ADP [cytosol] + H+ [cytosol] + Pi [cytosol] + retinal [cytosol] | several | - | ABCA4 | -
Transport of Retinal | retinal [cytosol] <=> retinal [extracellular] | several | - | - | 24870542
Transport of 6Z,9Z-Octadecadienoylcarnitine | (6Z,9Z)-octadecadienoylcarnitine [cytosol] + Na+ [cytosol] => (6Z,9Z)-octadecadienoylcarnitine [extracellular] + Na+ [extracellular] | several | - | SLC22A5 | -
Transport of 6Z,9Z-Octadecadienoylcarnitine | (6Z,9Z)-octadecadienoylcarnitine [extracellular] <=> (6Z,9Z)-octadecadienoylcarnitine [cytosol] | several | - | - | -
Transport of L-Oleoylcarnitine | Na+ [cytosol] + octadecenoylcarnitine(5) [cytosol] => Na+ [extracellular] + octadecenoylcarnitine(5) [extracellular] | several | - | SLC22A5 | -
Transport of L-Oleoylcarnitine | octadecenoylcarnitine(5) [extracellular] <=> octadecenoylcarnitine(5) [cytosol] | several | - | - | -
Transport of O-Octadecanoyl-R-Carnitine | Na+ [cytosol] + stearoylcarnitine [cytosol] => Na+ [extracellular] + stearoylcarnitine [extracellular] | several | - | SLC22A5 | -
Transport of O-Octadecanoyl-R-Carnitine | stearoylcarnitine [extracellular] <=> stearoylcarnitine [cytosol] | several | - | - | -
Transport of Palmitoleoyl-Carnitine | Na+ [cytosol] + palmitoleoyl-carnitine [cytosol] => Na+ [extracellular] + palmitoleoyl-carnitine [extracellular] | several | - | SLC22A5 | -
Transport of Palmitoleoyl-Carnitine | palmitoleoyl-carnitine [extracellular] <=> palmitoleoyl-carnitine [cytosol] | several | - | - | -
Transport of Tetradecanoyl Carnitine, Sodium Symport | Na+ [cytosol] + tetradecenoylcarnitine(5) [cytosol] <=> Na+ [extracellular] + tetradecenoylcarnitine(5) [extracellular] | several | - | - | -
Transport of Tetradecanoyl Carnitine | tetradecenoylcarnitine(5) [extracellular] <=> tetradecenoylcarnitine(5) [cytosol] | several | - | - | 19720082
Transport of 12-Hydroperoxyeicosa-5, 8, 10, 14-Tetraenoate, by FATP | 12(S)-HPETE [cytosol] + ATP [cytosol] + H2O [cytosol] => 12(S)-HPETE [extracellular] + ADP [cytosol] + H+ [cytosol] + Pi [cytosol] | several | - | - | 9831619, 5555776, 23104810
Transport of 12-Hydroperoxyeicosa-5, 8, 10, 14-Tetraenoate, by Diffusion | 12(S)-HPETE [extracellular] => 12(S)-HPETE [cytosol] | several | - | - | 17494091, 17164132, 8593700
Transport of 15(S)-HPETE, Active Transport | 15(S)-HPETE [cytosol] + ATP [cytosol] + H2O [cytosol] => 15(S)-HPETE [extracellular] + ADP [cytosol] + H+ [cytosol] + Pi [cytosol] | several | - | - | 23104810
Transport of 15(S)-HPETE, Diffusion | 15(S)-HPETE [extracellular] => 15(S)-HPETE [cytosol] | several | - | - | 17494091, 17164132, 8593700
Transport of 5-Amino-4-Oxopentanoate, Proton Symport | 5-aminolevulinate [cytosol] + 2 H+ [cytosol] <=> 5-aminolevulinate [extracellular] + 2 H+ [extracellular] | several | - | SLC15A1 | 19789362
5-Aminolevulinate Transport in via Proton Symport | 5-aminolevulinate [extracellular] + H+ [extracellular] => 5-aminolevulinate [cytosol] + H+ [cytosol] | several | - | SLC15A1 or SLC36A1 | 19789362
Transport of 11, 12-EET, FATP | 11,12-EET [cytosol] + ATP [cytosol] + H2O [cytosol] => 11,12-EET [extracellular] + ADP [cytosol] + H+ [cytosol] + Pi [cytosol] | several | - | - | 23104810
Transport of 11, 12-EET, Diffusion | 11,12-EET [extracellular] => 11,12-EET [cytosol] | several | - | - | 17494091, 17164132, 8593700
Transport of 14, 15-EET, Active Transport | 14,15-EET [cytosol] + ATP [cytosol] + H2O [cytosol] => 14,15-EET [extracellular] + ADP [cytosol] + H+ [cytosol] + Pi [cytosol] | several | - | - | 9831619, 5555776, 23104810
Transport of 14, 15-EET, Diffusion | 14,15-EET [extracellular] => 14,15-EET [cytosol] | several | - | - | 17494091, 17164132, 8593700
Transport of 12S-HHT, FATP | 12(S)-HHT [cytosol] + ATP [cytosol] + H2O [cytosol] => 12(S)-HHT [extracellular] + ADP [cytosol] + H+ [cytosol] + Pi [cytosol] | several | - | - | 24653705, 9831619, 5555776, 23104810
Transport of 12S-HHT by Diffusion | 12(S)-HHT [extracellular] => 12(S)-HHT [cytosol] | several | - | - | 17494091, 17164132, 8593700
Transport of 15-Hydroxy- (8Z, 11Z, 13E)-Eicosatrienoate, Active Transport | 15(S)-HETrE [cytosol] + ATP [cytosol] + H2O [cytosol] => 15(S)-HETrE [extracellular] + ADP [cytosol] + H+ [cytosol] + Pi [cytosol] | several | - | - | 24653705, 9831619, 5555776, 23104810
Transport of 15-Hydroxy- (8Z, 11Z, 13E)-Eicosatrienoate, Active | 15(S)-HETrE [extracellular] + ATP [cytosol] + H2O [cytosol] => 15(S)-HETrE [cytosol] + ADP [cytosol] + H+ [cytosol] + Pi [cytosol] | several | - | SLC27A5 or SLC27A6 or SLC27A1 or SLC27A2 or SLC27A3 or SLC27A4 | 16868315, 17901542, 16357361, 17495600
Transport of 15(S)-HEPE, Active Transport | 15(S)-HEPE [cytosol] + ATP [cytosol] + H2O [cytosol] => 15(S)-HEPE [extracellular] + ADP [cytosol] + H+ [cytosol] + Pi [cytosol] | several | - | - | 24653705, 9831619, 5555776, 23104810
Transport of 15(S)-HEPE, Diffusion | 15(S)-HEPE [extracellular] => 15(S)-HEPE [cytosol] | several | - | - | 17494091, 17164132, 8593700
Transport of 14, 15-DIHETE, Active Transport | 14,15-DiHETE [cytosol] + ATP [cytosol] + H2O [cytosol] => 14,15-DiHETE [extracellular] + ADP [cytosol] + H+ [cytosol] + Pi [cytosol] | several | - | - | 24653705, 9831619, 5555776, 23104810
Transport of 14, 15-DIHETE, Diffusion | 14,15-DiHETE [extracellular] => 14,15-DiHETE [cytosol] | several | - | - | 17494091, 17164132, 8593700
Transport of Thromboxane B2 | ATP [cytosol] + H2O [cytosol] + thromboxane B2 [cytosol] => ADP [cytosol] + H+ [cytosol] + Pi [cytosol] + thromboxane B2 [extracellular] | several | - | - | 15070098
N-Acetylneuraminate Proton Symport | H+ [extracellular] + N-acetylneuraminate [extracellular] => H+ [cytosol] + N-acetylneuraminate [cytosol] | several | - | - | 21749716
N-Acetylneuraminate Export | N-acetylneuraminate [cytosol] => N-acetylneuraminate [extracellular] | several | - | - | 25901891
Transport of 2-Linoleoylglycerophosphocholine | ATP [cytosol] + H2O [cytosol] + 2-Linoleoylglycerophosphocholine [cytosol] => ADP [cytosol] + H+ [cytosol] + Pi [cytosol] + 2-Linoleoylglycerophosphocholine [extracellular] | several | 7.6.2.2, 7.6.2.1 | ABCB4 or ATP8B1 or ATP8B2 or ABCA1 or ATP10A | 9070263, 11355874, 25947375
Transport of 2-Linoleoylglycerophosphocholine, Vescicular | 2-Linoleoylglycerophosphocholine [extracellular] => 2-Linoleoylglycerophosphocholine [cytosol] | several | - | - | 10856719
Transport of 2-Oleoylglycerophosphocholine | ATP [cytosol] + H2O [cytosol] + 2-Oleoylglycerophosphocholine [cytosol] => ADP [cytosol] + H+ [cytosol] + Pi [cytosol] + 2-Oleoylglycerophosphocholine [extracellular] | several | 7.6.2.2, 7.6.2.1 | ABCB4 or ATP8B1 or ATP8B2 or ABCA1 or ATP10A | 9070263, 11355874, 25947375
Transport of 2-Oleoylglycerophosphocholine, Vescicular | 2-Oleoylglycerophosphocholine [extracellular] => 2-Oleoylglycerophosphocholine [cytosol] | several | - | - | 10856719
Transport of 2-Stearoylglycerophosphocholine | ATP [cytosol] + H2O [cytosol] + 2-Stearoylglycerophosphocholine [cytosol] => ADP [cytosol] + H+ [cytosol] + Pi [cytosol] + 2-Stearoylglycerophosphocholine [extracellular] | several | 7.6.2.2, 7.6.2.1 | ABCB4 or ATP8B1 or ATP8B2 or ABCA1 or ATP10A | 9070263, 11355874, 25947375
Transport of 2-Stearoylglycerophosphocholine, Vescicular | 2-Stearoylglycerophosphocholine [extracellular] => 2-Stearoylglycerophosphocholine [cytosol] | several | - | - | 10856719
Transport of 1-Arachidonoyl-Glycero-3-Phosphocholine | ATP [cytosol] + H2O [cytosol] + 1-Arachidonoyl-Glycero-3-Phosphocholine [cytosol] => ADP [cytosol] + H+ [cytosol] + Pi [cytosol] + 1-Arachidonoyl-Glycero-3-Phosphocholine [extracellular] | several | 7.6.2.2, 7.6.2.1 | ABCB4 or ATP8B1 or ATP8B2 or ABCA1 or ATP10A | 9070263, 11355874, 25947375
Transport of 1-Arachidonoyl-Glycero-3-Phosphocholine, Vescicular | 1-Arachidonoyl-Glycero-3-Phosphocholine [extracellular] => 1-Arachidonoyl-Glycero-3-Phosphocholine [cytosol] | several | - | - | 10856719
Transport of 1-Docosahexaenoylglycerophosphocholine | ATP [cytosol] + H2O [cytosol] + 1-Docosahexaenoylglycerophosphocholine [cytosol] => ADP [cytosol] + H+ [cytosol] + Pi [cytosol] + 1-Docosahexaenoylglycerophosphocholine [extracellular] | several | 7.6.2.2, 7.6.2.1 | ABCB4 or ATP8B1 or ATP8B2 or ABCA1 or ATP10A | 9070263, 11355874, 25947375
Transport of 1-Docosahexaenoylglycerophosphocholine, Vescicular | 1-Docosahexaenoylglycerophosphocholine [extracellular] => 1-Docosahexaenoylglycerophosphocholine [cytosol] | several | - | - | 10856719
Transport of 1-Eicosadienoylglycerophosphocholine (Delta 11, 14) | ATP [cytosol] + H2O [cytosol] + 1-Eicosadienoylglycerophosphocholine (Delta 11,14) [cytosol] => ADP [cytosol] + H+ [cytosol] + Pi [cytosol] + 1-Eicosadienoylglycerophosphocholine (Delta 11,14) [extracellular] | several | 7.6.2.2, 7.6.2.1 | ABCB4 or ATP8B1 or ATP8B2 or ABCA1 or ATP10A | 9070263, 11355874, 25947375
Transport of 1-Eicosadienoylglycerophosphocholine (Delta 11, 14), Vescicular | 1-Eicosadienoylglycerophosphocholine (Delta 11,14) [extracellular] => 1-Eicosadienoylglycerophosphocholine (Delta 11,14) [cytosol] | several | - | - | 10856719
Transport of 1-Eicosatrienoylglycerophosphocholine (Delta 11, 14, 17) | ATP [cytosol] + H2O [cytosol] + 1-Eicosatrienoylglycerophosphocholine (Delta 11, 14, 17) [cytosol] => ADP [cytosol] + H+ [cytosol] + Pi [cytosol] + 1-Eicosatrienoylglycerophosphocholine (Delta 11, 14, 17) [extracellular] | several | 7.6.2.2, 7.6.2.1 | ABCB4 or ATP8B1 or ATP8B2 or ABCA1 or ATP10A | 9070263, 11355874, 25947375
transport of 1-Eicosatrienoylglycerophosphocholine (extracellular to cytosol) | 1-Eicosatrienoylglycerophosphocholine (Delta 11, 14, 17) [extracellular] => 1-Eicosatrienoylglycerophosphocholine (Delta 11, 14, 17) [cytosol] | several | - | - | 10856719
Transport of 1-Heptadecanoylglycerophosphocholine | ATP [cytosol] + H2O [cytosol] + 1-Heptadecanoylglycerophosphocholine [cytosol] => ADP [cytosol] + H+ [cytosol] + Pi [cytosol] + 1-Heptadecanoylglycerophosphocholine [extracellular] | several | 7.6.2.2, 7.6.2.1 | ABCB4 or ATP8B1 or ATP8B2 or ABCA1 or ATP10A | 9070263, 11355874, 25947375
Transport of 1-Heptadecanoylglycerophosphocholine, Vescicular | 1-Heptadecanoylglycerophosphocholine [extracellular] => 1-Heptadecanoylglycerophosphocholine [cytosol] | several | - | - | 10856719
Transport of 1-Linoleoylglycerophosphocholine (Delta 9, 12) | ATP [cytosol] + H2O [cytosol] + 1-Linoleoylglycerophosphocholine (Delta 9,12) [cytosol] => ADP [cytosol] + H+ [cytosol] + Pi [cytosol] + 1-Linoleoylglycerophosphocholine (Delta 9,12) [extracellular] | several | 7.6.2.2, 7.6.2.1 | ABCB4 or ATP8B1 or ATP8B2 or ABCA1 or ATP10A | 9070263, 11355874, 25947375
Transport of 1-Linoleoylglycerophosphocholine (Delta 9, 12), Vescicular | 1-Linoleoylglycerophosphocholine (Delta 9,12) [extracellular] => 1-Linoleoylglycerophosphocholine (Delta 9,12) [cytosol] | several | - | - | 10856719
Transport of 1-Myristoylglycerophosphocholine | ATP [cytosol] + H2O [cytosol] + 1-Myristoylglycerophosphocholine [cytosol] => ADP [cytosol] + H+ [cytosol] + Pi [cytosol] + 1-Myristoylglycerophosphocholine [extracellular] | several | 7.6.2.2, 7.6.2.1 | ABCB4 or ATP8B1 or ATP8B2 or ABCA1 or ATP10A | 9070263, 11355874, 25947375
Transport of 1-Myristoylglycerophosphocholine, Vescicular | 1-Myristoylglycerophosphocholine [extracellular] => 1-Myristoylglycerophosphocholine [cytosol] | several | - | - | 10856719
Transport of 1-Pentadecanoylglycerophosphocholine, Sn1-Lpc (15:0) | ATP [cytosol] + H2O [cytosol] + 1-Pentadecanoylglycerophosphocholine, Sn1-Lpc (15:0) [cytosol] => ADP [cytosol] + H+ [cytosol] + Pi [cytosol] + 1-Pentadecanoylglycerophosphocholine, Sn1-Lpc (15:0) [extracellular] | several | 7.6.2.2, 7.6.2.1 | ABCB4 or ATP8B1 or ATP8B2 or ABCA1 or ATP10A | 9070263, 11355874, 25947375
Transport of 1-Pentadecanoylglycerophosphocholine, Sn1-Lpc (15:0), Vescicular | 1-Pentadecanoylglycerophosphocholine, Sn1-Lpc (15:0) [extracellular] => 1-Pentadecanoylglycerophosphocholine, Sn1-Lpc (15:0) [cytosol] | several | - | - | 10856719
ATP-driven transport of 1-Octadeca-Trienoylglycerophosphocholine, Sn1-Lpc (18:3, Delta 9, 12, 15) (cytosol to extracellular) | ATP [cytosol] + H2O [cytosol] + 1-Octadeca-Trienoylglycerophosphocholine, Sn1-Lpc (18:3, Delta 9, 12, 15) [cytosol] => ADP [cytosol] + H+ [cytosol] + Pi [cytosol] + 1-Octadeca-Trienoylglycerophosphocholine, Sn1-Lpc (18:3, Delta 9, 12, 15) [extracellular] | several | 7.6.2.2, 7.6.2.1 | ABCB4 or ATP8B1 or ATP8B2 or ABCA1 or ATP10A | 9070263, 11355874, 25947375
transport of 1-Octadeca-Trienoylglycerophosphocholine, Sn1-Lpc (18:3, Delta 9, 12, 15) (extracellular to cytosol) | 1-Octadeca-Trienoylglycerophosphocholine, Sn1-Lpc (18:3, Delta 9, 12, 15) [extracellular] => 1-Octadeca-Trienoylglycerophosphocholine, Sn1-Lpc (18:3, Delta 9, 12, 15) [cytosol] | several | - | - | 10856719
ATP-driven transport of 1-Octadeca-Trienoylglycerophosphocholine, Sn1-Lpc (18:3, Delta 6, 9, 12) (cytosol to extracellular) | ATP [cytosol] + H2O [cytosol] + 1-Octadeca-Trienoylglycerophosphocholine, Sn1-Lpc (18:3, Delta 6, 9, 12) [cytosol] => ADP [cytosol] + H+ [cytosol] + Pi [cytosol] + 1-Octadeca-Trienoylglycerophosphocholine, Sn1-Lpc (18:3, Delta 6, 9, 12) [extracellular] | several | 7.6.2.2, 7.6.2.1 | ABCB4 or ATP8B1 or ATP8B2 or ABCA1 or ATP10A | 9070263, 11355874, 25947375
transport of 1-Octadeca-Trienoylglycerophosphocholine, Sn1-Lpc (18:3, Delta 6, 9, 12) (extracellular to cytosol) | 1-Octadeca-Trienoylglycerophosphocholine, Sn1-Lpc (18:3, Delta 6, 9, 12) [extracellular] => 1-Octadeca-Trienoylglycerophosphocholine, Sn1-Lpc (18:3, Delta 6, 9, 12) [cytosol] | several | - | - | 10856719
Transport of 1-NoNADecanoylglycerophosphocholine, Sn1-Lpc (19:0) | ATP [cytosol] + H2O [cytosol] + 1-Nonadecanoylglycerophosphocholine, Sn1-Lpc (19:0) [cytosol] => ADP [cytosol] + H+ [cytosol] + Pi [cytosol] + 1-Nonadecanoylglycerophosphocholine, Sn1-Lpc (19:0) [extracellular] | several | 7.6.2.2, 7.6.2.1 | ABCB4 or ATP8B1 or ATP8B2 or ABCA1 or ATP10A | 9070263, 11355874, 25947375
Transport of 1-NoNADecanoylglycerophosphocholine, Sn1-Lpc (19:0), Vescicular | 1-Nonadecanoylglycerophosphocholine, Sn1-Lpc (19:0) [extracellular] => 1-Nonadecanoylglycerophosphocholine, Sn1-Lpc (19:0) [cytosol] | several | - | - | 10856719
Transport of 1-Eicosenoylglycerophosphocholine (Delta 11) , Sn1-Lpc (20:1) | ATP [cytosol] + H2O [cytosol] + 1-Eicosenoylglycerophosphocholine (Delta 11) ,Sn1-Lpc (20:1) [cytosol] => ADP [cytosol] + H+ [cytosol] + Pi [cytosol] + 1-Eicosenoylglycerophosphocholine (Delta 11) ,Sn1-Lpc (20:1) [extracellular] | several | 7.6.2.2, 7.6.2.1 | ABCB4 or ATP8B1 or ATP8B2 or ABCA1 or ATP10A | 9070263, 11355874, 25947375
transport of 1-Eicosenoylglycerophosphocholine (Delta 11) ,Sn1-Lpc (20:1) (extracellular to cytosol) | 1-Eicosenoylglycerophosphocholine (Delta 11) ,Sn1-Lpc (20:1) [extracellular] => 1-Eicosenoylglycerophosphocholine (Delta 11) ,Sn1-Lpc (20:1) [cytosol] | several | - | - | 10856719
ATP-driven transport of 1-Dihomo-Linolenoylglycerophosphocholine (20:3, Delta 8, 11, 14), Lysopc A C20:3 (cytosol to extracellular) | ATP [cytosol] + H2O [cytosol] + 1-Dihomo-Linolenoylglycerophosphocholine (20:3, Delta 8, 11, 14), Lysopc A C20:3 [cytosol] => ADP [cytosol] + H+ [cytosol] + Pi [cytosol] + 1-Dihomo-Linolenoylglycerophosphocholine (20:3, Delta 8, 11, 14), Lysopc A C20:3 [extracellular] | several | 7.6.2.2, 7.6.2.1 | ABCB4 or ATP8B1 or ATP8B2 or ABCA1 or ATP10A | 9070263, 11355874, 25947375
transport of 1-Dihomo-Linolenoylglycerophosphocholine (20:3, Delta 8, 11, 14), Lysopc A C20:3 (extracellular to cytosol) | 1-Dihomo-Linolenoylglycerophosphocholine (20:3, Delta 8, 11, 14), Lysopc A C20:3 [extracellular] => 1-Dihomo-Linolenoylglycerophosphocholine (20:3, Delta 8, 11, 14), Lysopc A C20:3 [cytosol] | several | - | - | 10856719
transport of 1-Eicosatetraenoylglycerophosphocholine (Delta 8, 11, 14, 17), Sn1-Lpc (20:4) (cytosol to extracellular) | ATP [cytosol] + H2O [cytosol] + 1-Eicosatetraenoylglycerophosphocholine (Delta 8, 11, 14, 17), Sn1-Lpc (20:4) [cytosol] => ADP [cytosol] + H+ [cytosol] + Pi [cytosol] + 1-Eicosatetraenoylglycerophosphocholine (Delta 8, 11, 14, 17), Sn1-Lpc (20:4) [extracellular] | several | 7.6.2.2, 7.6.2.1 | ABCB4 or ATP8B1 or ATP8B2 or ABCA1 or ATP10A | 9070263, 11355874, 25947375
transport of 1-Eicosatetraenoylglycerophosphocholine (Delta 8, 11, 14, 17), Sn1-Lpc (20:4) (extracellular to cytosol) | 1-Eicosatetraenoylglycerophosphocholine (Delta 8, 11, 14, 17), Sn1-Lpc (20:4) [extracellular] => 1-Eicosatetraenoylglycerophosphocholine (Delta 8, 11, 14, 17), Sn1-Lpc (20:4) [cytosol] | several | - | - | 10856719
ATP-driven transport of 1-Eicosapentenoylglycerophosphocholine (Delta 5, 8, 11, 14, 17), Sn1-Lpc (20:5) (cytosol to extracellular) | ATP [cytosol] + H2O [cytosol] + 1-Eicosapentenoylglycerophosphocholine (Delta 5, 8, 11, 14, 17), Sn1-Lpc (20:5) [cytosol] => ADP [cytosol] + H+ [cytosol] + Pi [cytosol] + 1-Eicosapentenoylglycerophosphocholine (Delta 5, 8, 11, 14, 17), Sn1-Lpc (20:5) [extracellular] | several | 7.6.2.2, 7.6.2.1 | ABCB4 or ATP8B1 or ATP8B2 or ABCA1 or ATP10A | 9070263, 11355874, 25947375
transport of 1-Eicosapentenoylglycerophosphocholine (Delta 5, 8, 11, 14, 17), Sn1-Lpc (20:5) (extracellular to cytosol) | 1-Eicosapentenoylglycerophosphocholine (Delta 5, 8, 11, 14, 17), Sn1-Lpc (20:5) [extracellular] => 1-Eicosapentenoylglycerophosphocholine (Delta 5, 8, 11, 14, 17), Sn1-Lpc (20:5) [cytosol] | several | - | - | 10856719
transport of 1-Docosatetraenoylglycerophosphocholine (Delta 7, 10, 13, 16), Sn1-Lpc (22:4) (cytosol to extracellular) | ATP [cytosol] + H2O [cytosol] + 1-Docosatetraenoylglycerophosphocholine (Delta 7, 10, 13, 16), Sn1-Lpc (22:4) [cytosol] => ADP [cytosol] + H+ [cytosol] + Pi [cytosol] + 1-Docosatetraenoylglycerophosphocholine (Delta 7, 10, 13, 16), Sn1-Lpc (22:4) [extracellular] | several | 7.6.2.2, 7.6.2.1 | ABCB4 or ATP8B1 or ATP8B2 or ABCA1 or ATP10A | 9070263, 11355874, 25947375
transport of 1-Docosatetraenoylglycerophosphocholine (Delta 7, 10, 13, 16), Sn1-Lpc (22:4) (extracellular to cytosol) | 1-Docosatetraenoylglycerophosphocholine (Delta 7, 10, 13, 16), Sn1-Lpc (22:4) [extracellular] => 1-Docosatetraenoylglycerophosphocholine (Delta 7, 10, 13, 16), Sn1-Lpc (22:4) [cytosol] | several | - | - | 10856719
ATP-driven transport of 1-Docosapentenoylglycerophosphocholine (Delta 7, 10, 13, 16, 19), Sn1-Lpc (22:5)-W3 (cytosol to extracellular) | ATP [cytosol] + H2O [cytosol] + 1-Docosapentenoylglycerophosphocholine (Delta 7, 10, 13, 16, 19), Sn1-Lpc (22:5)-W3 [cytosol] => ADP [cytosol] + H+ [cytosol] + Pi [cytosol] + 1-Docosapentenoylglycerophosphocholine (Delta 7, 10, 13, 16, 19), Sn1-Lpc (22:5)-W3 [extracellular] | several | 7.6.2.2, 7.6.2.1 | ABCB4 or ATP8B1 or ATP8B2 or ABCA1 or ATP10A | 9070263, 11355874, 25947375
transport of 1-Docosapentenoylglycerophosphocholine (Delta 7, 10, 13, 16, 19), Sn1-Lpc (22:5)-W3 (extracellular to cytosol) | 1-Docosapentenoylglycerophosphocholine (Delta 7, 10, 13, 16, 19), Sn1-Lpc (22:5)-W3 [extracellular] => 1-Docosapentenoylglycerophosphocholine (Delta 7, 10, 13, 16, 19), Sn1-Lpc (22:5)-W3 [cytosol] | several | - | - | 10856719
ATP-driven transport of 1-Docosapentenoylglycerophosphocholine (Delta 4, 7, 10, 13, 16), Sn1-Lpc (22:5)-W6 (cytosol to extracellular) | ATP [cytosol] + H2O [cytosol] + 1-Docosapentenoylglycerophosphocholine (Delta 4, 7, 10, 13, 16), Sn1-Lpc (22:5)-W6 [cytosol] => ADP [cytosol] + H+ [cytosol] + Pi [cytosol] + 1-Docosapentenoylglycerophosphocholine (Delta 4, 7, 10, 13, 16), Sn1-Lpc (22:5)-W6 [extracellular] | several | 7.6.2.2, 7.6.2.1 | ABCB4 or ATP8B1 or ATP8B2 or ABCA1 or ATP10A | 9070263, 11355874, 25947375
transport of 1-Docosapentenoylglycerophosphocholine (Delta 4, 7, 10, 13, 16), Sn1-Lpc (22:5)-W6 (extracellular to cytosol) | 1-Docosapentenoylglycerophosphocholine (Delta 4, 7, 10, 13, 16), Sn1-Lpc (22:5)-W6 [extracellular] => 1-Docosapentenoylglycerophosphocholine (Delta 4, 7, 10, 13, 16), Sn1-Lpc (22:5)-W6 [cytosol] | several | - | - | 10856719
Transport of 1-Lignocericylglycerophosphocholine (24:0), Lysopc A C24 | ATP [cytosol] + H2O [cytosol] + 1-Lignocericylglycerophosphocholine (24:0), Lysopc A C24 [cytosol] => ADP [cytosol] + H+ [cytosol] + Pi [cytosol] + 1-Lignocericylglycerophosphocholine (24:0), Lysopc A C24 [extracellular] | several | 7.6.2.2, 7.6.2.1 | ABCB4 or ATP8B1 or ATP8B2 or ABCA1 or ATP10A | 9070263, 11355874, 25947375
transport of 1-Lignocericylglycerophosphocholine (extracellular to cytosol) | 1-Lignocericylglycerophosphocholine (24:0), Lysopc A C24 [extracellular] => 1-Lignocericylglycerophosphocholine (24:0), Lysopc A C24 [cytosol] | several | - | - | 10856719
Transport of 1-Oleoylglycerophosphocholine (Delta 9) | ATP [cytosol] + H2O [cytosol] + 1-Oleoylglycerophosphocholine (Delta 9) [cytosol] => ADP [cytosol] + H+ [cytosol] + Pi [cytosol] + 1-Oleoylglycerophosphocholine (Delta 9) [extracellular] | several | 7.6.2.2, 7.6.2.1 | ABCB4 or ATP8B1 or ATP8B2 or ABCA1 or ATP10A | 9070263, 11355874, 25947375
Transport of 1-Oleoylglycerophosphocholine (Delta 9), Vescicular | 1-Oleoylglycerophosphocholine (Delta 9) [extracellular] => 1-Oleoylglycerophosphocholine (Delta 9) [cytosol] | several | - | - | 10856719
Transport of 1-Palmitoleoylglycerophosphocholine (Delta 9) | ATP [cytosol] + H2O [cytosol] + 1-Palmitoleoylglycerophosphocholine (Delta 9) [cytosol] => ADP [cytosol] + H+ [cytosol] + Pi [cytosol] + 1-Palmitoleoylglycerophosphocholine (Delta 9) [extracellular] | several | 7.6.2.2, 7.6.2.1 | ABCB4 or ATP8B1 or ATP8B2 or ABCA1 or ATP10A | 9070263, 11355874, 25947375
Transport of 1-Palmitoleoylglycerophosphocholine (Delta 9), Vescicular | 1-Palmitoleoylglycerophosphocholine (Delta 9) [extracellular] => 1-Palmitoleoylglycerophosphocholine (Delta 9) [cytosol] | several | - | - | 10856719
Transport of 1-Stearoylglycerophosphocholine | ATP [cytosol] + H2O [cytosol] + 1-Stearoylglycerophosphocholine [cytosol] => ADP [cytosol] + H+ [cytosol] + Pi [cytosol] + 1-Stearoylglycerophosphocholine [extracellular] | several | 7.6.2.2, 7.6.2.1 | ABCB4 or ATP8B1 or ATP8B2 or ABCA1 or ATP10A | 9070263, 11355874, 25947375
Transport of 1-Stearoylglycerophosphocholine, Vescicular | 1-Stearoylglycerophosphocholine [extracellular] => 1-Stearoylglycerophosphocholine [cytosol] | several | - | - | 10856719
Transport of 1-Didecanoylglycerophosphoethanolamine (C12:0 Pe) | ATP [cytosol] + H2O [cytosol] + 1-Didecanoylglycerophosphoethanolamine (C12:0 Pe) [cytosol] => ADP [cytosol] + H+ [cytosol] + Pi [cytosol] + 1-Didecanoylglycerophosphoethanolamine (C12:0 Pe) [extracellular] | several | 7.6.2.1 | ATP11A or ATP11C | 25947375
Transport of 1-Didecanoylglycerophosphoethanolamine (C12:0 Pe), Vescicular | 1-Didecanoylglycerophosphoethanolamine (C12:0 Pe) [extracellular] => 1-Didecanoylglycerophosphoethanolamine (C12:0 Pe) [cytosol] | several | - | - | 10856719
Transport of 1-Tridecanoylglycerophosphoethanolamine (C13:0 Pe) | ATP [cytosol] + H2O [cytosol] + 1-Tridecanoylglycerophosphoethanolamine (C13:0 Pe) [cytosol] => ADP [cytosol] + H+ [cytosol] + Pi [cytosol] + 1-Tridecanoylglycerophosphoethanolamine (C13:0 Pe) [extracellular] | several | 7.6.2.1 | ATP11A or ATP11C | 25947375
Transport of 1-Tridecanoylglycerophosphoethanolamine (C13:0 Pe), Vescicular | 1-Tridecanoylglycerophosphoethanolamine (C13:0 Pe) [extracellular] => 1-Tridecanoylglycerophosphoethanolamine (C13:0 Pe) [cytosol] | several | - | - | 10856719
Transport of 1-Myristoylglycerophosphoethanolamine (C14:0 Pe) | ATP [cytosol] + H2O [cytosol] + 1-Myristoylglycerophosphoethanolamine (C14:0 Pe) [cytosol] => ADP [cytosol] + H+ [cytosol] + Pi [cytosol] + 1-Myristoylglycerophosphoethanolamine (C14:0 Pe) [extracellular] | several | 7.6.2.1 | ATP11A or ATP11C | 25947375
Transport of 1-Myristoylglycerophosphoethanolamine (C14:0 Pe), Vescicular | 1-Myristoylglycerophosphoethanolamine (C14:0 Pe) [extracellular] => 1-Myristoylglycerophosphoethanolamine (C14:0 Pe) [cytosol] | several | - | - | 10856719
Transport of 1-Pentadecanoylglycerophosphoethanolamine (C15:0 Pe) | ATP [cytosol] + H2O [cytosol] + 1-Pentadecanoylglycerophosphoethanolamine (C15:0 Pe) [cytosol] => ADP [cytosol] + H+ [cytosol] + Pi [cytosol] + 1-Pentadecanoylglycerophosphoethanolamine (C15:0 Pe) [extracellular] | several | 7.6.2.1 | ATP11A or ATP11C | 25947375
Transport of 1-Pentadecanoylglycerophosphoethanolamine (C15:0 Pe), Vescicular | 1-Pentadecanoylglycerophosphoethanolamine (C15:0 Pe) [extracellular] => 1-Pentadecanoylglycerophosphoethanolamine (C15:0 Pe) [cytosol] | several | - | - | 10856719
Transport of 1-Hexadecenoylglycerophosphoethanolamine (C16:1 Pe, Delta 9) | ATP [cytosol] + H2O [cytosol] + 1-Hexadecenoylglycerophosphoethanolamine (C16:1 Pe, Delta 9) [cytosol] => ADP [cytosol] + H+ [cytosol] + Pi [cytosol] + 1-Hexadecenoylglycerophosphoethanolamine (C16:1 Pe, Delta 9) [extracellular] | several | 7.6.2.1 | ATP11A or ATP11C | 25947375
transport of 1-Hexadecenoylglycerophosphoethanolamine (extracellular to cytosol) | 1-Hexadecenoylglycerophosphoethanolamine (C16:1 Pe, Delta 9) [extracellular] => 1-Hexadecenoylglycerophosphoethanolamine (C16:1 Pe, Delta 9) [cytosol] | several | - | - | 10856719
Transport of 1-Heptadecanoylglycerophosphoethanolamine (C17:0 Pe) | ATP [cytosol] + H2O [cytosol] + 1-Heptadecanoylglycerophosphoethanolamine (C17:0 Pe) [cytosol] => ADP [cytosol] + H+ [cytosol] + Pi [cytosol] + 1-Heptadecanoylglycerophosphoethanolamine (C17:0 Pe) [extracellular] | several | 7.6.2.1 | ATP11A or ATP11C | 25947375
Transport of 1-Heptadecanoylglycerophosphoethanolamine (C17:0 Pe), Vescicular | 1-Heptadecanoylglycerophosphoethanolamine (C17:0 Pe) [extracellular] => 1-Heptadecanoylglycerophosphoethanolamine (C17:0 Pe) [cytosol] | several | - | - | 10856719
1-Eicosatrienoylglycerophosphoethanolamine (Delta 11, 14, 17), Lpe (20:3) | ATP [cytosol] + H2O [cytosol] + 1-Eicosatrienoylglycerophosphoethanolamine (Delta 11, 14, 17), Lpe (20:3) [cytosol] => ADP [cytosol] + H+ [cytosol] + Pi [cytosol] + 1-Eicosatrienoylglycerophosphoethanolamine (Delta 11, 14, 17), Lpe (20:3) [extracellular] | several | 7.6.2.1 | ATP11A or ATP11C | 25947375
transport of 1-Eicosatrienoylglycerophosphoethanolamine (Delta 11, 14, 17), Lpe (20:3) (extracellular to cytosol) | 1-Eicosatrienoylglycerophosphoethanolamine (Delta 11, 14, 17), Lpe (20:3) [extracellular] => 1-Eicosatrienoylglycerophosphoethanolamine (Delta 11, 14, 17), Lpe (20:3) [cytosol] | several | - | - | 10856719
transport of 1-Docosahexenoylglyceroethanolamine (Delta 4, 7, 10, 13, 16, 19), Lpe (22:6) (cytosol to extracellular) | ATP [cytosol] + H2O [cytosol] + 1-Docosahexenoylglyceroethanolamine (Delta 4, 7, 10, 13, 16, 19), Lpe (22:6) [cytosol] => ADP [cytosol] + H+ [cytosol] + Pi [cytosol] + 1-Docosahexenoylglyceroethanolamine (Delta 4, 7, 10, 13, 16, 19), Lpe (22:6) [extracellular] | several | 7.6.2.1 | ATP11A or ATP11C | 25947375
transport of 1-Docosahexenoylglyceroethanolamine (Delta 4, 7, 10, 13, 16, 19), Lpe (22:6) (extracellular to cytosol) | 1-Docosahexenoylglyceroethanolamine (Delta 4, 7, 10, 13, 16, 19), Lpe (22:6) [extracellular] => 1-Docosahexenoylglyceroethanolamine (Delta 4, 7, 10, 13, 16, 19), Lpe (22:6) [cytosol] | several | - | - | 10856719
Transport of 2-Linoleoylglycerophosphoethanolamine | ATP [cytosol] + H2O [cytosol] + 2-Linoleoylglycerophosphoethanolamine [cytosol] => ADP [cytosol] + H+ [cytosol] + Pi [cytosol] + 2-Linoleoylglycerophosphoethanolamine [extracellular] | several | 7.6.2.1 | ATP11A or ATP11C | 25947375
Transport of 2-Linoleoylglycerophosphoethanolamine, Vescicular | 2-Linoleoylglycerophosphoethanolamine [extracellular] => 2-Linoleoylglycerophosphoethanolamine [cytosol] | several | - | - | 10856719
Transport of 1-Arachidonoyl-Sn-Glycero-3-Phosphoethanolamine | ATP [cytosol] + H2O [cytosol] + 1-Arachidonoyl-Sn-Glycero-3-Phosphoethanolamine [cytosol] => ADP [cytosol] + H+ [cytosol] + Pi [cytosol] + 1-Arachidonoyl-Sn-Glycero-3-Phosphoethanolamine [extracellular] | several | 7.6.2.1 | ATP11A or ATP11C | 25947375
Transport of 1-Arachidonoyl-Sn-Glycero-3-Phosphoethanolamine, Vescicular | 1-Arachidonoyl-Sn-Glycero-3-Phosphoethanolamine [extracellular] => 1-Arachidonoyl-Sn-Glycero-3-Phosphoethanolamine [cytosol] | several | - | - | 10856719
Transport of 1-Dihomo-Linolenoylglycerophosphoethanolamine (20:3, Delta 8, 11, 14) | ATP [cytosol] + H2O [cytosol] + 1-Dihomo-Linolenoylglycerophosphoethanolamine (20:3, Delta 8, 11, 14) [cytosol] => ADP [cytosol] + H+ [cytosol] + Pi [cytosol] + 1-Dihomo-Linolenoylglycerophosphoethanolamine (20:3, Delta 8, 11, 14) [extracellular] | several | 7.6.2.1 | ATP11A or ATP11C | 25947375
transport of 1-Dihomo-Linolenoylglycerophosphoethanolamine (20:3, Delta 8, 11, 14) (extracellular to cytosol) | 1-Dihomo-Linolenoylglycerophosphoethanolamine (20:3, Delta 8, 11, 14) [extracellular] => 1-Dihomo-Linolenoylglycerophosphoethanolamine (20:3, Delta 8, 11, 14) [cytosol] | several | - | - | 10856719
Transport of 1-Linoleoylglycerophosphoethanolamine (Delta 9, 12) | ATP [cytosol] + H2O [cytosol] + 1-Linoleoylglycerophosphoethanolamine (Delta 9,12) [cytosol] => ADP [cytosol] + H+ [cytosol] + Pi [cytosol] + 1-Linoleoylglycerophosphoethanolamine (Delta 9,12) [extracellular] | several | 7.6.2.1 | ATP11A or ATP11C | 25947375
Transport of 1-Linoleoylglycerophosphoethanolamine (Delta 9, 12), Vescicular | 1-Linoleoylglycerophosphoethanolamine (Delta 9,12) [extracellular] => 1-Linoleoylglycerophosphoethanolamine (Delta 9,12) [cytosol] | several | - | - | 10856719
Transport of 1-Palmitoylglycerophosphoethanolamine | ATP [cytosol] + H2O [cytosol] + 1-Palmitoylglycerophosphoethanolamine [cytosol] => ADP [cytosol] + H+ [cytosol] + Pi [cytosol] + 1-Palmitoylglycerophosphoethanolamine [extracellular] | several | 7.6.2.1 | ATP11A or ATP11C | 25947375
Transport of 1-Palmitoylglycerophosphoethanolamine, Vescicular | 1-Palmitoylglycerophosphoethanolamine [extracellular] => 1-Palmitoylglycerophosphoethanolamine [cytosol] | several | - | - | 10856719
Transport of 1-Oleoylglycerophosphoethanolamine (Delta 9) | ATP [cytosol] + H2O [cytosol] + 1-Oleoylglycerophosphoethanolamine (Delta 9) [cytosol] => ADP [cytosol] + H+ [cytosol] + Pi [cytosol] + 1-Oleoylglycerophosphoethanolamine (Delta 9) [extracellular] | several | 7.6.2.1 | ATP11A or ATP11C | 25947375
Transport of 1-Oleoylglycerophosphoethanolamine (Delta 9), Vescicular | 1-Oleoylglycerophosphoethanolamine (Delta 9) [extracellular] => 1-Oleoylglycerophosphoethanolamine (Delta 9) [cytosol] | several | - | - | 10856719
Transport of 1-Palmitoylglycerophosphocholine | ATP [cytosol] + H2O [cytosol] + 1-Palmitoylglycerophosphocholine [cytosol] => ADP [cytosol] + H+ [cytosol] + Pi [cytosol] + 1-Palmitoylglycerophosphocholine [extracellular] | several | 7.6.2.2, 7.6.2.1 | ABCB4 or ATP8B1 or ATP8B2 or ABCA1 or ATP10A | 9070263, 11355874, 25947375
Transport of 1-Palmitoylglycerophosphocholine, Vescicular | 1-Palmitoylglycerophosphocholine [extracellular] => 1-Palmitoylglycerophosphocholine [cytosol] | several | - | - | 10856719
Transport of 1-Stearoylglycerophosphoethanolamine | ATP [cytosol] + H2O [cytosol] + 1-Stearoylglycerophosphoethanolamine [cytosol] => ADP [cytosol] + H+ [cytosol] + Pi [cytosol] + 1-Stearoylglycerophosphoethanolamine [extracellular] | several | 7.6.2.1 | ATP11A or ATP11C | 25947375
Transport of 1-Stearoylglycerophosphoethanolamine, Vescicular | 1-Stearoylglycerophosphoethanolamine [extracellular] => 1-Stearoylglycerophosphoethanolamine [cytosol] | several | - | - | 10856719
Facilitated Diffusion via Aquaporin into Extracellular Space | methylamine [cytosol] <=> methylamine [extracellular] | several | - | AQP8 | 15948717
transport of methylamine (extracellular to cytosol) | H+ [cytosol] + methylamine [extracellular] <=> H+ [extracellular] + methylamine [cytosol] | several | - | RHBG or RHCG | -
Uptake via Octn2 Transporter into Extracellular Space | hexadecenoylcarnitine(9) [extracellular] + Na+ [extracellular] => hexadecenoylcarnitine(9) [cytosol] + Na+ [cytosol] | several | - | SLC1A5 or SLC22A5 | 9685390, 11306651
Passive Diffusion into Extracellular Space | hexadecenoylcarnitine(9) [cytosol] <=> hexadecenoylcarnitine(9) [extracellular] | several | - | - | 26037250
Transport As Vitamin D | calcitriol [extracellular] => calcitriol [cytosol] | several | - | SCARB1 or CD36 | -
Assumed Passive Diffusion into Extracellular Space | calcitriol [cytosol] => calcitriol [extracellular] | several | - | - | -
transport of omega-muricholic acid (cytosol to extracellular) | ATP [cytosol] + H2O [cytosol] + omega-muricholic acid [cytosol] => ADP [cytosol] + H+ [cytosol] + Pi [cytosol] + omega-muricholic acid [extracellular] | several | - | ABCB11 or ABCC3 | 17404808, 19498215
transport of omega-muricholic acid (extracellular to cytosol) | 2 Na+ [extracellular] + omega-muricholic acid [extracellular] => 2 Na+ [cytosol] + omega-muricholic acid [cytosol] | several | - | SLC10A1 | 17404808, 19498215
transport of dehydrocholic acid (cytosol to extracellular) | ATP [cytosol] + H2O [cytosol] + dehydrocholic acid [cytosol] => ADP [cytosol] + H+ [cytosol] + Pi [cytosol] + dehydrocholic acid [extracellular] | several | - | ABCB11 or ABCC3 | 17404808, 19498215
transport of dehydrocholic acid (extracellular to cytosol) | 2 Na+ [extracellular] + dehydrocholic acid [extracellular] => 2 Na+ [cytosol] + dehydrocholic acid [cytosol] | several | - | SLC10A1 | 17404808, 19498215
transport of tauro-hyodeoxycholic acid (cytosol to extracellular) | ATP [cytosol] + H2O [cytosol] + tauro-hyodeoxycholic acid [cytosol] => ADP [cytosol] + H+ [cytosol] + Pi [cytosol] + tauro-hyodeoxycholic acid [extracellular] | several | - | ABCB11 or ABCC3 | 17404808, 19498215
transport of tauro-hyodeoxycholic acid (extracellular to cytosol) | 2 Na+ [extracellular] + tauro-hyodeoxycholic acid [extracellular] => 2 Na+ [cytosol] + tauro-hyodeoxycholic acid [cytosol] | several | - | SLC10A1 | 17404808, 19498215

Subsystem: Transport reactions